A mathematical model

Compartments: bioreactor (size 1)

Species
- Phosphate: symbol pi_e; initial 1
- Formate: symbol for_e; initial 1
- H+: symbol h_e; initial 1
- O2: symbol o2_e; initial 1
- D-Lactate: symbol lac__D_e; initial 1
- Pyruvate: symbol pyr_e; initial 1
- Ethanol: symbol etoh_e; initial 1
- L-Glutamine: symbol gln__L_e; initial 1
- 2-Oxoglutarate: symbol akg_e; initial 1
- CO2: symbol co2_e; initial 1
- Acetaldehyde: symbol acald_e; initial 1
- L-Glutamate: symbol glu__L_e; initial 1
- L-Malate: symbol mal__L_e; initial 1
- Fumarate: symbol fum_e; initial 1
- D-Fructose: symbol fru_e; initial 1
- Succinate: symbol succ_e; initial 1
- H2O: symbol h2o_e; initial 1
- Ammonium: symbol nh4_e; initial 1
- Acetate: symbol ac_e; initial 1
- D-Glucose: symbol glc__D_e; initial 1

Rules and equations
- lb_EX_pi_e = max(fbalb_EX_pi_e, (-pi_e) * bioreactor / dt)
- ub_EX_pi_e = fbaub_EX_pi_e
- lb_EX_for_e = max(fbalb_EX_for_e, (-for_e) * bioreactor / dt)
- ub_EX_for_e = fbaub_EX_for_e
- lb_EX_h_e = max(fbalb_EX_h_e, (-h_e) * bioreactor / dt)
- ub_EX_h_e = fbaub_EX_h_e
- lb_EX_o2_e = max(fbalb_EX_o2_e, (-o2_e) * bioreactor / dt)
- ub_EX_o2_e = fbaub_EX_o2_e
- lb_EX_lac__D_e = max(fbalb_EX_lac__D_e, (-lac__D_e) * bioreactor / dt)
- ub_EX_lac__D_e = fbaub_EX_lac__D_e
- lb_EX_pyr_e = max(fbalb_EX_pyr_e, (-pyr_e) * bioreactor / dt)
- ub_EX_pyr_e = fbaub_EX_pyr_e
- lb_EX_etoh_e = max(fbalb_EX_etoh_e, (-etoh_e) * bioreactor / dt)
- ub_EX_etoh_e = fbaub_EX_etoh_e
- lb_EX_gln__L_e = max(fbalb_EX_gln__L_e, (-gln__L_e) * bioreactor / dt)
- ub_EX_gln__L_e = fbaub_EX_gln__L_e
- lb_EX_akg_e = max(fbalb_EX_akg_e, (-akg_e) * bioreactor / dt)
- ub_EX_akg_e = fbaub_EX_akg_e
- lb_EX_co2_e = max(fbalb_EX_co2_e, (-co2_e) * bioreactor / dt)
- ub_EX_co2_e = fbaub_EX_co2_e
- lb_EX_acald_e = max(fbalb_EX_acald_e, (-acald_e) * bioreactor / dt)
- ub_EX_acald_e = fbaub_EX_acald_e
- lb_EX_glu__L_e = max(fbalb_EX_glu__L_e, (-glu__L_e) * bioreactor / dt)
- ub_EX_glu__L_e = fbaub_EX_glu__L_e
- lb_EX_mal__L_e = max(fbalb_EX_mal__L_e, (-mal__L_e) * bioreactor / dt)
- ub_EX_mal__L_e = fbaub_EX_mal__L_e
- lb_EX_fum_e = max(fbalb_EX_fum_e, (-fum_e) * bioreactor / dt)
- ub_EX_fum_e = fbaub_EX_fum_e
- lb_EX_fru_e = max(fbalb_EX_fru_e, (-fru_e) * bioreactor / dt)
- ub_EX_fru_e = fbaub_EX_fru_e
- lb_EX_succ_e = max(fbalb_EX_succ_e, (-succ_e) * bioreactor / dt)
- ub_EX_succ_e = fbaub_EX_succ_e
- lb_EX_h2o_e = max(fbalb_EX_h2o_e, (-h2o_e) * bioreactor / dt)
- ub_EX_h2o_e = fbaub_EX_h2o_e
- lb_EX_nh4_e = max(fbalb_EX_nh4_e, (-nh4_e) * bioreactor / dt)
- ub_EX_nh4_e = fbaub_EX_nh4_e
- lb_EX_ac_e = max(fbalb_EX_ac_e, (-ac_e) * bioreactor / dt)
- ub_EX_ac_e = fbaub_EX_ac_e
- lb_EX_glc__D_e = max(fbalb_EX_glc__D_e, (-glc__D_e) * bioreactor / dt)
- ub_EX_glc__D_e = fbaub_EX_glc__D_e

Functions
- max(x, y) = {x if x > y; otherwise y}
- min(x, y) = {x if x < y; otherwise y}

Parameters
dt = 0.1 3600*second; fbalb_EX_pi_e = -1000 10^-3 mole 3600*second^-1; fbaub_EX_pi_e = 1000 10^-3 mole 3600*second^-1; fbalb_EX_for_e = 0 10^-3 mole 3600*second^-1; fbaub_EX_for_e = 1000 10^-3 mole 3600*second^-1; fbalb_EX_h_e = -1000 10^-3 mole 3600*second^-1; fbaub_EX_h_e = 1000 10^-3 mole 3600*second^-1; fbalb_EX_o2_e = -1000 10^-3 mole 3600*second^-1; fbaub_EX_o2_e = 1000 10^-3 mole 3600*second^-1; fbalb_EX_lac__D_e = 0 10^-3 mole 3600*second^-1; fbaub_EX_lac__D_e = 1000 10^-3 mole 3600*second^-1; fbalb_EX_pyr_e = 0 10^-3 mole 3600*second^-1
fbaub_EX_pyr_e = 1000 10^-3 mole 3600*second^-1; fbalb_EX_etoh_e = 0 10^-3 mole 3600*second^-1; fbaub_EX_etoh_e = 1000 10^-3 mole 3600*second^-1; fbalb_EX_gln__L_e = 0 10^-3 mole 3600*second^-1; fbaub_EX_gln__L_e = 1000 10^-3 mole 3600*second^-1; fbalb_EX_akg_e = 0 10^-3 mole 3600*second^-1; fbaub_EX_akg_e = 1000 10^-3 mole 3600*second^-1; fbalb_EX_co2_e = -1000 10^-3 mole 3600*second^-1; fbaub_EX_co2_e = 1000 10^-3 mole 3600*second^-1; fbalb_EX_acald_e = 0 10^-3 mole 3600*second^-1; fbaub_EX_acald_e = 1000 10^-3 mole 3600*second^-1; fbalb_EX_glu__L_e = 0 10^-3 mole 3600*second^-1
fbaub_EX_glu__L_e = 1000 10^-3 mole 3600*second^-1; fbalb_EX_mal__L_e = 0 10^-3 mole 3600*second^-1; fbaub_EX_mal__L_e = 1000 10^-3 mole 3600*second^-1; fbalb_EX_fum_e = 0 10^-3 mole 3600*second^-1; fbaub_EX_fum_e = 1000 10^-3 mole 3600*second^-1; fbalb_EX_fru_e = 0 10^-3 mole 3600*second^-1; fbaub_EX_fru_e = 1000 10^-3 mole 3600*second^-1; fbalb_EX_succ_e = 0 10^-3 mole 3600*second^-1; fbaub_EX_succ_e = 1000 10^-3 mole 3600*second^-1; fbalb_EX_h2o_e = -1000 10^-3 mole 3600*second^-1; fbaub_EX_h2o_e = 1000 10^-3 mole 3600*second^-1; fbalb_EX_nh4_e = -1000 10^-3 mole 3600*second^-1
fbaub_EX_nh4_e = 1000 10^-3 mole 3600*second^-1; fbalb_EX_ac_e = 0 10^-3 mole 3600*second^-1; fbaub_EX_ac_e = 1000 10^-3 mole 3600*second^-1; fbalb_EX_glc__D_e = -10 10^-3 mole 3600*second^-1; fbaub_EX_glc__D_e = 1000 10^-3 mole 3600*second^-1

This is ecoli (BOUNDS) (SBML model, repository matthiaskoenig/sbmlutils).



E.coli core DFBA model
Model version: 4
BOUNDS submodel
Submodel for dynamically calculating the flux bounds. The dynamically changing flux bounds are the input to the FBA model.
Description
This is a metabolism model of Escherichia coli str. K-12 substr. MG1655 in SBML format.
The content of this model has been carefully created in a manual research effort. This file has been exported from the software COBRApy and further processed with the JSBML-based ModelPolisher application.
Copyright © 2016 The Regents of the University of California.
Redistribution and use of any part of this model from BiGG Models knowledge-base, with or without modification, are permitted provided that the following conditions are met:
Redistributions of this SBML file must retain the above copyright notice, this list of conditions and the following disclaimer.
Redistributions in a different form must reproduce the above copyright notice, this list of conditions and the following disclaimer in the documentation and/or other materials provided with the distribution.
For specific licensing terms about this particular model and regulations of commercial use, see this model in BiGG Models knowledge-base.
References When using content from BiGG Models knowledge-base in your research works, please cite
King ZA, Lu JS, Dräger A, Miller PC, Federowicz S, Lerman JA, Ebrahim A, Palsson BO, and Lewis NE. (2015). BiGG Models: A platform for integrating, standardizing, and sharing genome-scale models. Nucl Acids Res. doi:10.1093/nar/gkv1049